Lysine Metabolism in Escherichia coli W
Subsystem of iECW_1372, a genome-scale metabolic model of Escherichia coli W. It holds 3 reactions and 3 genes.

- 2 H2O + Nicotinamide adenine dinucleotide + Piperideine -> 5-Aminopentanoate + H+ + Nicotinamide adenine dinucleotide - reduced in the cytosol. Piperideine dehydrogenase (EC 1.5.1), encoded by garR.
- H2O + Nicotinamide adenine dinucleotide + 5-Oxopentanoate <-> Glutarate + 2 H+ + Nicotinamide adenine dinucleotide - reduced in the cytosol. Glutarate-semialdehyde:NAD+ oxidoreductase (EC 1.2.1.20), encoded by cspE.
- ATP + Coenzyme A + Glutarate -> ADP + Glutaryl-CoA mitochondria + Phosphate in the cytosol. Glutaryl-CoA synthetase (EC 6.2.1.6), encoded by sucD.

Genes: garR, cspE, sucD